Target: MSX2
Organism: Homo sapiens
Identifier: P35548
Protein name: Homeobox protein MSX-2

Regulation collected from pathway and interaction resources:
- DLX5 (Homeobox protein DLX-5) inhibits MSX2 [HPRD, SIGNOR, SPIKE; PMID 9111364, 16189514]
- CUL1+RBX1+SKP1 complex inhibits MSX2 [SIGNOR; PMID 31548378]
- DLX2 (Homeobox protein DLX-2) inhibits (majority of sources) or activates MSX2 [HPRD, SIGNOR, Wang; PMID 9111364]
- FBXW2 (F-box/WD repeat-containing protein 2) inhibits MSX2 [SIGNOR; PMID 31548378]
- PRKCB (Protein kinase C beta type) activates MSX2 [PhosphoSite, REACH, SIGNOR, Sparser, iPTMnet; PMID 22633971]
- CTNNB1 (Catenin beta-1) induces transcription of MSX2 [TFactS; PMID 12095419, 12782598, 14551209, 15592430]
- FOXC1 (Forkhead box protein C1) induces transcription of MSX2 [ExTRI, GEREDB, NTNU.Curated; PMID 14512019, 15906377, 23145080]
- SMAD4 (SMAD family member 4) induces transcription of MSX2 [ExTRI, GEREDB, NTNU.Curated, Pavlidis2021, TFactS; PMID 10636910, 14551209, 18334251]
- LEF1 (Lymphoid enhancer-binding factor 1) induces transcription of MSX2 [ExTRI, GEREDB, NTNU.Curated, Pavlidis2021; PMID 14551209, 17068080]
- RBPJ (Recombining binding protein suppressor of hairless) induces transcription of MSX2 [ExTRI, NTNU.Curated; PMID 19407244, 21471203]
- SMAD1 (SMAD family member 1) induces transcription of MSX2 [ExTRI, NTNU.Curated, Pavlidis2021; PMID 14551209, 21471203]
- DLX2 (Homeobox protein DLX-2) induces transcription of MSX2 [ExTRI, GEREDB, NTNU.Curated; PMID 17068080]
- E2F4 (Transcription factor E2F4) regulates transcription of MSX2 [HTRIdb; PMID 17531812]
- ESR1 (Estrogen receptor) induces transcription of MSX2 [ExTRI, NTNU.Curated, PAZAR, DoRothEA confidence D; PMID 17875939]
- HR (Lysine-specific demethylase hairless) represses transcription of MSX2 [ExTRI, NTNU.Curated; PMID 23702391]
- LHX2 (LIM/homeobox protein Lhx2) induces transcription of MSX2 [Pavlidis2021; PMID 25460335]
- NR1I2 (Nuclear receptor subfamily 1 group I member 2) induces transcription of MSX2 [ExTRI, GEREDB, NTNU.Curated; PMID 17875939]
- PAX3 (Paired box protein Pax-3) represses transcription of MSX2 [ExTRI, NTNU.Curated; PMID 11807043]
- TBX22 (T-box transcription factor TBX22) represses transcription of MSX2 [SIGNOR; PMID 20033915]
- YY1 (Transcriptional repressor protein YY1) induces transcription of MSX2 [ExTRI, NTNU.Curated, Pavlidis2021, TFactS; PMID 11861914]
- hsa-miR-410-3p targets the mRNA of MSX2 [miRTarBase; PMID 33209671]
- Phosphorylation at Thr135 by PRKCB [PhosphoSite, REACH, SIGNOR, Sparser; PMID 22633971]
- Phosphorylation at Thr141 by PRKCB [PhosphoSite, REACH, SIGNOR, Sparser; PMID 22633971]
- Binding partners, no direction known: GTF2F1 [HPRD, SPIKE; PMID 9265625, 16189514]; GTF2F2 [HPRD, SPIKE; PMID 9265625, 16189514]; MAGED1 [HPRD, SPIKE; PMID 11084035, 11959851, 16713569]; MSX1 [HPRD, Lit-BM-17; PMID 9111364]; PIAS2 [HPRD, Lit-BM-17, SPIKE; PMID 9256341, 16189514]

Intercellular roles and location: intracellular